Type: small molecule
Organism: Homo sapiens

Targets:
1. [this small molecule] up-regulates the quantity of 3-phosphonato-D-glycerate(3-) (small molecule) as its precursor. PMID 16051738

Regulator: 3-phosphonato-D-glyceroyl phosphate(4-)
Identifier: CHEBI:57604